MNXR99936: Beta-galactosidase, lysosomal

Reaction: D-Galactose (MNXM1364488) + Keratan sulfate I, degradation product 33 (MNXM8800) = Keratan sulfate I, degradation product 32 (MNXM8799) + H2O (WATER)
Not balanced or not checked.
Compounds:
- D-Galactose (MNXM1364488; biggM:gal), C6H12O6, charge 0, SMILES OC[C@H]1O[C@H](O)[C@H](O)[C@@H](O)[C@H]1O
- Keratan sulfate I, degradation product 33 (MNXM8800; biggM:ksi_deg33)
- Keratan sulfate I, degradation product 32 (MNXM8799; biggM:ksi_deg32)
- H2O (WATER; mnx:WATER), H2O, charge 0, SMILES [H]O[H]

The same reaction in each source database:
- BiGG GALASE12ly (Beta-galactosidase, lysosomal): D-Galactose + Keratan sulfate I, degradation product 33 = H2O H2O + Keratan sulfate I, degradation product 32
